Curated chemical-gene interactions, Comparative Toxicogenomics Database
Organism: Homo sapiens

The compound results in decreased activity of protein:
- PTAFR (PMID 15944212)

Compound: boldine methine (MeSH C506830)
